Organism: Mycolicibacterium vanbaalenii (strain DSM 7251 / JCM 13017 / BCRC 16820 / KCTC 9966 / NRRL B-24157 / PYR-1) (Mycobacterium vanbaalenii)

Member: Cobyric acid synthase, gene cobQ (Mvan_0377), UniProt A1T225
  Function: Catalyzes amidations at positions B, D, E, and G on adenosylcobyrinic A,C-diamide. NH(2) groups are provided by glutamine, and one molecule of ATP is hydrogenolyzed for each amidation.
  Evidence for the pathway: by sequence model

Sub-pathway: adenosylcobalamin from cob(II)yrinate a,c-diamide
Step 7 of 7: Adenosylcobinamide-GDP ribazoletransferase, gene cobS (Mvan_3572), UniProt A1TB16, EC 2.7.8.26
  alpha-ribazole + adenosylcob(III)inamide-GDP = adenosylcob(III)alamin + GMP + H(+) [RHEA:16049]
  alpha-ribazole 5'-phosphate + adenosylcob(III)inamide-GDP = adenosylcob(III)alamin 5'-phosphate + GMP + H(+) [RHEA:23560]
  Cofactors: Mg(2+)
  Location: Cell membrane; Multi-pass membrane protein
  Function: Joins adenosylcobinamide-GDP and alpha-ribazole to generate adenosylcobalamin (Ado-cobalamin). Also synthesizes adenosylcobalamin 5'-phosphate from adenosylcobinamide-GDP and alpha-ribazole 5'-phosphate.
  Evidence for the pathway: by sequence model

Pathway: adenosylcobalamin biosynthesis (cofactor biosynthesis) in Mycolicibacterium vanbaalenii (strain DSM 7251 / JCM 13017 / BCRC 16820 / KCTC 9966 / NRRL B-24157 / PYR-1) (Mycobacterium vanbaalenii).
